Phalloidine
Rattus norvegicus, Comparative Toxicogenomics Database, MeSH D010590

Phalloidine results in decreased localization of protein:
- ABCB1, Abcb11, Abcc2 (PMID 12169763)
